Organism: Homo sapiens

Regulation collected from pathway and interaction resources:
Binding partners, no direction known: GMCL1 [HuRI, Lit-BM-17; PMID 23029259]

Intercellular roles and location: intracellular

Target: GAGE12F
Identifier: P0CL80
Protein name: G antigen 12F